One subsystem of OptFlux repository model iRsp1095, a genome-scale metabolic model of an organism that the file does not name: 8 reactions.

1. OtsA trehalose-6-phosphate synthase
   UDP-glucose + D-Glucose6-phosphate <-> alpha,alpha'-Trehalose6-phosphate + UDP + H  (cytosol)

2. putative trehalose-6-phosphate phosphatase
   alpha,alpha'-Trehalose6-phosphate + H2O -> alpha,alpha-Trehalose + Orthophosphate  (cytosol)

3. putative trehalose synthase
   Maltose <-> alpha,alpha-Trehalose  (cytosol)

4. glycogen synthase
   ADP-glucose -> H + Amylose + ADP  (cytosol)

5. glycogen phosphorylase
   Amylose + Orthophosphate -> D-Glucose1-phosphate  (cytosol)

6. alpha amylase domain-containing protein
   Maltose + H2O <-> 2 D-Glucose  (cytosol)

7. putative beta-glucosidase A
   Cellobiose + H2O <-> 2 D-Glucose  (cytosol)

8. RXN0842
   Sucrose + H2O <-> D-Glucose + D-Fructose  (cytosol)

Subsystem: Starch and sucrose metabolism